Curated chemical-gene interactions, Comparative Toxicogenomics Database
Organism: Tachysurus fulvidraco

The compound results in increased expression of mRNA:
- BAX, BCL2, CCND1, CYP26A1, DMC1, ESR1, PCNA, SYCP3 (PMID 28960386)

The compound results in decreased expression of mRNA:
- CYP19A1A, CYP19A1B, FSHB, FSHR, GNRH2, LHB, LHR (PMID 28960386)

Effects on cell and tissue processes:
- the compound results in increased apoptotic process, in Ovary (PMID 28960386)
- the compound results in decreased estrogen biosynthetic process, in Plasma (PMID 28960386)
- [the compound results in decreased estrogen biosynthetic process] which results in decreased abundance of Estradiol, in Plasma (PMID 28960386)
- the compound results in decreased ovarian follicle atresia, in Ovarian Follicle (PMID 28960386)
- the compound results in decreased ovarian follicle development, in Ovary (PMID 28960386)

Compound: Diethylstilbestrol (MeSH D004054)
